Organism: Salmonella schwarzengrund (strain CVM19633)

Sub-pathway: L-tryptophan from chorismate
Step 5 of 5: Tryptophan synthase alpha chain, gene trpA (SeSA_A1859), UniProt B4TX39, EC 4.2.1.20
  (1S,2R)-1-C-(indol-3-yl)glycerol 3-phosphate + L-serine = D-glyceraldehyde 3-phosphate + L-tryptophan + H2O [RHEA:10532]
  Evidence for the pathway: by sequence model
Step 5 of 5: Tryptophan synthase beta chain, gene trpB (SeSA_A1858), UniProt B4TX38, EC 4.2.1.20
  (1S,2R)-1-C-(indol-3-yl)glycerol 3-phosphate + L-serine = D-glyceraldehyde 3-phosphate + L-tryptophan + H2O [RHEA:10532]
  Cofactors: pyridoxal 5'-phosphate
  Evidence for the pathway: by sequence model

Pathway: L-tryptophan biosynthesis (amino-acid biosynthesis) in Salmonella schwarzengrund (strain CVM19633).
